Caption: The adenosinergic pathway. Intracellular adenosine is generated from AMP or SAH. After intracellular uptake, it is phosphorylated to AMP by AK or converted into inosine by ADA. ATP is released into the extracellular environment and hydrolyzed by the concerted action of CD39 and CD73 into adenosine. In response to metabolic stress, adenosine accumulates in the extracellular environment. Extracellular adenosine can bind to four different G-protein-coupled receptors (A1, A2A, A2B, and A3) or be transported back into the cell via ENTs. Abbreviations: A1, A2A, A2B, A3, adenosine receptors; AC, adenylyl cyclase; ADA, adenosine deaminase; AK, adenosine kinase; AMP, adenosine monophosphate; ATP, adenosine triphosphate; cAMP, cyclic AMP; ENT, equilibrative nucleoside transporter; 5NT, 5’-nucleotidase; PDE, phosphodiesterase; SAH, S-adenosyl-homocysteine; SAHH, S-adenosyl-homocysteine hydrolase.
Paper: The Adenosinergic Signaling: A Complex but Promising Therapeutic Target for Alzheimer’s Disease. Lucrezia Cellai, et al. Front Neurosci. 2018;12:520. PMC6085480, F2
Pathway figure: Adenosinergic pathway
